# MKN subfamily
Class: enzyme

Members:
1. MAPK interacting serine/threonine kinase 1: MKNK1 (MAPK interacting serine/threonine kinase 1)
2. MAPK interacting serine/threonine kinase 2: MKNK2 (MAPK interacting serine/threonine kinase 2)